GINsim logical model, repository ch4perone/HaveFunWithSysBio: microenv_test (part 2 of 3)

construction parameters:
    Regulatory graph: default_name
    Simulation strategy: 0
    Updating policy: Synchronous    Initial states: 
        *  *  *  *  *  *  *  *  *  *  M1  M1  M1  M1  M1  M1  M1  M1  0
    Inputs: ALL

- s0000000011111111110: otherwise 0
   inputs: s0100100000111111110 (regulates), s1100100000111111110 (regulates), s0110100000111111110 (regulates), s1110100000111111110 (regulates), s0101100000111111110 (regulates), s1101100000111111110 (regulates), s0111100000111111110 (regulates), s1111100000111111110 (regulates), s0100001000111111110 (regulates), s1100001000111111110 (regulates), s0110001000111111110 (regulates), s1110001000111111110 (regulates), s0100110000111111110 (regulates), s1100110000111111110 (regulates), s0001001000111111110 (regulates), s1001001000111111110 (regulates), s0110110000111111110 (regulates), s1110110000111111110 (regulates), s0101001000111111110 (regulates), s1101001000111111110 (regulates), s0011001000111111110 (regulates), s1011001000111111110 (regulates), s0111001000111111110 (regulates), s1111001000111111110 (regulates), s0101110000111111110 (regulates), s1101110000111111110 (regulates), s0000101000111111110 (regulates), s1000101000111111110 (regulates), s0100101000111111110 (regulates), s1100101000111111110 (regulates), s0111110000111111110 (regulates), s1111110000111111110 (regulates), s0010101000111111110 (regulates), s1010101000111111110 (regulates), s0110101000111111110 (regulates), s1110101000111111110 (regulates), s0001101000111111110 (regulates), s1001101000111111110 (regulates), s0101101000111111110 (regulates), s1101101000111111110 (regulates), s0100011000111111110 (regulates), s1100011000111111110 (regulates), s0011101000111111110 (regulates), s1011101000111111110 (regulates), s0111101000111111110 (regulates), s1111101000111111110 (regulates), s0110011000111111110 (regulates), s1110011000111111110 (regulates), s0100100100111111110 (regulates), s1100100100111111110 (regulates), s0001011000111111110 (regulates), s1001011000111111110 (regulates), s0110100100111111110 (regulates), s1110100100111111110 (regulates), s0101011000111111110 (regulates), s1101011000111111110 (regulates), s0011011000111111110 (regulates), s1011011000111111110 (regulates), s0111011000111111110 (regulates), s1111011000111111110 (regulates), s0000111000111111110 (regulates), s1000111000111111110 (regulates), s0100111000111111110 (regulates), s1100111000111111110 (regulates), s0010111000111111110 (regulates), s1010111000111111110 (regulates), s0100100010111111110 (regulates), s1100100010111111110 (regulates), s0110111000111111110 (regulates), s1110111000111111110 (regulates), s0110100010111111110 (regulates), s1110100010111111110 (regulates), s0001111000111111110 (regulates), s1001111000111111110 (regulates), s0100001100111111110 (regulates), s1100001100111111110 (regulates), s0110000001111111110 (regulates), s1110000001111111110 (regulates), s0101111000111111110 (regulates), s1101111000111111110 (regulates), s0110001100111111110 (regulates), s0011111000111111110 (regulates), s1011111000111111110 (regulates), s1110001100111111110 (regulates), s0111111000111111110 (regulates), s1111111000111111110 (regulates), s0100110100111111110 (regulates), s1100110100111111110 (regulates), s0001001100111111110 (regulates), s1001001100111111110 (regulates), s0110110100111111110 (regulates), s1110110100111111110 (regulates), s0101001100111111110 (regulates), s1101001100111111110 (regulates), s0111000001111111110 (regulates), s1111000001111111110 (regulates), s0011001100111111110 (regulates), s1011001100111111110 (regulates), s0100100001111111110 (regulates), s1100100001111111110 (regulates), s0111001100111111110 (regulates), s1111001100111111110 (regulates), s0101110100111111110 (regulates), s1101110100111111110 (regulates), s0000101100111111110 (regulates), s1000101100111111110 (regulates), s1100001010111111110 (regulates), s0100101100111111110 (regulates), s1100101100111111110 (regulates), s0110100001111111110 (regulates), s1110100001111111110 (regulates), s0111110100111111110 (regulates), s1111110100111111110 (regulates), s0010101100111111110 (regulates), s1010101100111111110 (regulates), s0110001010111111110 (regulates), s1110001010111111110 (regulates), s0110101100111111110 (regulates), s1110101100111111110 (regulates), s0100110010111111110 (regulates), s1100110010111111110 (regulates), s0101100001111111110 (regulates), s1101100001111111110 (regulates), s1001001010111111110 (regulates), s1110110010111111110 (regulates), s0001101100111111110 (regulates), s1001101100111111110 (regulates), s0110110010111111110 (regulates), s1101001010111111110 (regulates), s0101101100111111110 (regulates), s1101101100111111110 (regulates), s0100011100111111110 (regulates), s1100011100111111110 (regulates), s0111100001111111110 (regulates), s1111100001111111110 (regulates), s0110010001111111110 (regulates), s1110010001111111110 (regulates), s0011001010111111110 (regulates), s1011001010111111110 (regulates), s1011101100111111110 (regulates), s0011101100111111110 (regulates), s0111001010111111110 (regulates), s1111001010111111110 (regulates), s0111101100111111110 (regulates), s1111101100111111110 (regulates), s0110011100111111110 (regulates), s1110011100111111110 (regulates), s0101110010111111110 (regulates), s1101110010111111110 (regulates), s1000101010111111110 (regulates), s1100101010111111110 (regulates), s0000001001111111110 (regulates), s1000001001111111110 (regulates), s0100001001111111110 (regulates), s1100001001111111110 (regulates), s0001011100111111110 (regulates), s1001011100111111110 (regulates), s0111110010111111110 (regulates), s1111110010111111110 (regulates), s0101011100111111110 (regulates), s1101011100111111110 (regulates), s0010101010111111110 (regulates), s1010101010111111110 (regulates), s0111010001111111110 (regulates), s1111010001111111110 (regulates), s0110101010111111110 (regulates), s1110101010111111110 (regulates), s0010001001111111110 (regulates), s1010001001111111110 (regulates), s0110001001111111110 (regulates), s1110001001111111110 (regulates), s0011011100111111110 (regulates), s1011011100111111110 (regulates), s0100110001111111110 (regulates), s1100110001111111110 (regulates), s0111011100111111110 (regulates), s1111011100111111110 (regulates), s1001101010111111110 (regulates), s0000111100111111110 (regulates), s1000111100111111110 (regulates), s1001001001111111110 (regulates), s1101101010111111110 (regulates), s1100011010111111110 (regulates), s0001001001111111110 (regulates), s0100111100111111110 (regulates), s1100111100111111110 (regulates), s0110110001111111110 (regulates), s1110110001111111110 (regulates), s0101001001111111110 (regulates), s1101001001111111110 (regulates), s0011101010111111110 (regulates), s1011101010111111110 (regulates), s1011001001111111110 (regulates), s0010111100111111110 (regulates), s1010111100111111110 (regulates), s0111101010111111110 (regulates), s1111101010111111110 (regulates), s0110011010111111110 (regulates), s1110011010111111110 (regulates), s0100100110111111110 (regulates), s1100100110111111110 (regulates), s0011001001111111110 (regulates), s0110111100111111110 (regulates), s1110111100111111110 (regulates), s0111001001111111110 (regulates), s1111001001111111110 (regulates), s0101110001111111110 (regulates), s1101110001111111110 (regulates), s0000101001111111110 (regulates), s1000101001111111110 (regulates), s1001011010111111110 (regulates), s0110100110111111110 (regulates), s1110100110111111110 (regulates), s0100101001111111110 (regulates), s1100101001111111110 (regulates), s0001111100111111110 (regulates), s1001111100111111110 (regulates), s1101011010111111110 (regulates), s0110000101111111110 (regulates), s1110000101111111110 (regulates), s0101111100111111110 (regulates), s1101111100111111110 (regulates), s0111110001111111110 (regulates), s1111110001111111110 (regulates), s0010101001111111110 (regulates), s1010101001111111110 (regulates), s0011011010111111110 (regulates), s1011011010111111110 (regulates), s0110101001111111110 (regulates), s1110101001111111110 (regulates), s0011111100111111110 (regulates), s1011111100111111110 (regulates), s0111011010111111110 (regulates), s1111011010111111110 (regulates), s0111111100111111110 (regulates), s1111111100111111110 (regulates), s1000111010111111110 (regulates), s1100111010111111110 (regulates), s1000011001111111110 (regulates), s0001101001111111110 (regulates), s1001101001111111110 (regulates), s0000011001111111110 (regulates), s0101101001111111110 (regulates), s1101101001111111110 (regulates), s0100011001111111110 (regulates), s1100011001111111110 (regulates), s0010111010111111110 (regulates), s1010111010111111110 (regulates), s0110111010111111110 (regulates), s1110111010111111110 (regulates), s0011101001111111110 (regulates), s1011101001111111110 (regulates), s0010011001111111110 (regulates), s1010011001111111110 (regulates), s0111101001111111110 (regulates), s1111101001111111110 (regulates), s0110011001111111110 (regulates), s1110011001111111110 (regulates), s0100100101111111110 (regulates), s1100100101111111110 (regulates), s1001111010111111110 (regulates), s0100001110111111110 (regulates), s1100001110111111110 (regulates), s0110000011111111110 (regulates), s1110000011111111110 (regulates), s1101111010111111110 (regulates), s0001011001111111110 (regulates), s1001011001111111110 (regulates), s0110100101111111110 (regulates), s1110100101111111110 (regulates), s0101011001111111110 (regulates), s1101011001111111110 (regulates), s0011111010111111110 (regulates), s1011111010111111110 (regulates), s0110001110111111110 (regulates), s1110001110111111110 (regulates), s0111111010111111110 (regulates), s1111111010111111110 (regulates), s0100110110111111110 (regulates), s1100110110111111110 (regulates), s0011011001111111110 (regulates), s1011011001111111110 (regulates), s0111011001111111110 (regulates), s1111011001111111110 (regulates), s0001001110111111110 (regulates), s1001001110111111110 (regulates), s0000111001111111110 (regulates), s1000111001111111110 (regulates), s1100111001111111110 (regulates), s0110110110111111110 (regulates), s1110110110111111110 (regulates), s0101001110111111110 (regulates), s1101001110111111110 (regulates), s0100111001111111110 (regulates), s0110010101111111110 (regulates), s1110010101111111110 (regulates), s0011001110111111110 (regulates), s1011001110111111110 (regulates), s0010111001111111110 (regulates), s1010111001111111110 (regulates), s0100100011111111110 (regulates), s1100100011111111110 (regulates), s0111001110111111110 (regulates), s1111001110111111110 (regulates), s0110111001111111110 (regulates), s1110111001111111110 (regulates), s0101110110111111110 (regulates), s1101110110111111110 (regulates), s0000101110111111110 (regulates), s1000101110111111110 (regulates), s0100101110111111110 (regulates), s1100101110111111110 (regulates), s0000001101111111110 (regulates), s1000001101111111110 (regulates), s0110100011111111110 (regulates), s1110100011111111110 (regulates), s0001111001111111110 (regulates), s1001111001111111110 (regulates), s0100001101111111110 (regulates), s1100001101111111110 (regulates), s0111110110111111110 (regulates), s1111110110111111110 (regulates), s0101111001111111110 (regulates), s1101111001111111110 (regulates), s0010101110111111110 (regulates), s1010101110111111110 (regulates), s0111010101111111110 (regulates), s1111010101111111110 (regulates), s0110101110111111110 (regulates), s1110101110111111110 (regulates), s0010001101111111110 (regulates), s1010001101111111110 (regulates), s0011111001111111110 (regulates), s1011111001111111110 (regulates), s0110001101111111110 (regulates), s1110001101111111110 (regulates), s0111111001111111110 (regulates), s1111111001111111110 (regulates), s0100110101111111110 (regulates), s1100110101111111110 (regulates), s0001101110111111110 (regulates), s1001101110111111110 (regulates), s0100011110111111110 (regulates), s1101101110111111110 (regulates), s0101101110111111110 (regulates), s1100011110111111110 (regulates), s0110010011111111110 (regulates), s0001001101111111110 (regulates), s1001001101111111110 (regulates), s1110010011111111110 (regulates), s0110110101111111110 (regulates), s1110110101111111110 (regulates), s0101001101111111110 (regulates), s1101001101111111110 (regulates), s0011101110111111110 (regulates), s1011101110111111110 (regulates), s0111101110111111110 (regulates), s1111101110111111110 (regulates), s0110011110111111110 (regulates), s1110011110111111110 (regulates), s0011001101111111110 (regulates), s1011001101111111110 (regulates), s0111001101111111110 (regulates), s1111001101111111110 (regulates), s0101110101111111110 (regulates), s1101110101111111110 (regulates), s1000001011111111110 (regulates), s0000101101111111110 (regulates), s1000101101111111110 (regulates), s1100001011111111110 (regulates), s0001011110111111110 (regulates), s1001011110111111110 (regulates), s0100101101111111110 (regulates), s1100101101111111110 (regulates), s0101011110111111110 (regulates), s1101011110111111110 (regulates), s0111010011111111110 (regulates), s1111010011111111110 (regulates), s0111110101111111110 (regulates), s1111110101111111110 (regulates), s0010001011111111110 (regulates), s1010001011111111110 (regulates), s0010101101111111110 (regulates), s1010101101111111110 (regulates), s0110001011111111110 (regulates), s1110001011111111110 (regulates), s0011011110111111110 (regulates), s1011011110111111110 (regulates), s0110101101111111110 (regulates), s1110101101111111110 (regulates), s0100110011111111110 (regulates), s1100110011111111110 (regulates), s0111011110111111110 (regulates), s1111011110111111110 (regulates), s0000111110111111110 (regulates), s1000111110111111110 (regulates), s1001001011111111110 (regulates), s0100111110111111110 (regulates), s1100111110111111110 (regulates), s0001101101111111110 (regulates), s1001101101111111110 (regulates), s0000011101111111110 (regulates), s1000011101111111110 (regulates), s0110110011111111110 (regulates), s1110110011111111110 (regulates), s1101001011111111110 (regulates), s0101101101111111110 (regulates), s1101101101111111110 (regulates), s0100011101111111110 (regulates), s1100011101111111110 (regulates), s0010111110111111110 (regulates), s1010111110111111110 (regulates), s0011001011111111110 (regulates), s1011001011111111110 (regulates), s0110111110111111110 (regulates), s0111001011111111110 (regulates), s1111001011111111110 (regulates), s1110111110111111110 (regulates), s0011101101111111110 (regulates), s1011101101111111110 (regulates), s0010011101111111110 (regulates), s1010011101111111110 (regulates), s0111101101111111110 (regulates), s1111101101111111110 (regulates), s0110011101111111110 (regulates), s1110011101111111110 (regulates), s0101110011111111110 (regulates), s1101110011111111110 (regulates), s1000101011111111110 (regulates), s1100101011111111110 (regulates), s0001111110111111110 (regulates), s1001111110111111110 (regulates), s0110000111111111110 (regulates), s1110000111111111110 (regulates), s0101111110111111110 (regulates), s1101111110111111110 (regulates), s0001011101111111110 (regulates), s1001011101111111110 (regulates), s0111110011111111110 (regulates), s1111110011111111110 (regulates), s0101011101111111110 (regulates), s1101011101111111110 (regulates), s0010101011111111110 (regulates), s1010101011111111110 (regulates), s0110101011111111110 (regulates), s1110101011111111110 (regulates), s0011111110111111110 (regulates), s1011111110111111110 (regulates), s0111111110111111110 (regulates), s1111111110111111110 (regulates), s0011011101111111110 (regulates), s1011011101111111110 (regulates), s0111011101111111110 (regulates), s1111011101111111110 (regulates), s1001101011111111110 (regulates), s1000011011111111110 (regulates), s1101101011111111110 (regulates), s0000111101111111110 (regulates), s1000111101111111110 (regulates), s1100011011111111110 (regulates), s0100111101111111110 (regulates), s1100111101111111110 (regulates), s0011101011111111110 (regulates), s1011101011111111110 (regulates), s0010011011111111110 (regulates), s1010011011111111110 (regulates), s0111101011111111110 (regulates), s0010111101111111110 (regulates), s1010111101111111110 (regulates), s1111101011111111110 (regulates), s0110011011111111110 (regulates), s1110011011111111110 (regulates), s0100100111111111110 (regulates), s1100100111111111110 (regulates), s0110111101111111110 (regulates), s1110111101111111110 (regulates), s1001011011111111110 (regulates), s0110100111111111110 (regulates), s1110100111111111110 (regulates), s0001111101111111110 (regulates), s1001111101111111110 (regulates), s1101011011111111110 (regulates), s0101111101111111110 (regulates), s1101111101111111110 (regulates), s0011011011111111110 (regulates), s1011011011111111110 (regulates), s0011111101111111110 (regulates), s1011111101111111110 (regulates), s0111011011111111110 (regulates), s1111011011111111110 (regulates), s0111111101111111110 (regulates), s1111111101111111110 (regulates), s1000111011111111110 (regulates), s1100111011111111110 (regulates), s0110010111111111110 (regulates), s1110010111111111110 (regulates), s0010111011111111110 (regulates), s1010111011111111110 (regulates), s0110111011111111110 (regulates), s1110111011111111110 (regulates), s0000001111111111110 (regulates), s1000001111111111110 (regulates), s1001111011111111110 (regulates), s0100001111111111110 (regulates), s1100001111111111110 (regulates), s1101111011111111110 (regulates), s0111010111111111110 (regulates), s1111010111111111110 (regulates), s0010001111111111110 (regulates), s1010001111111111110 (regulates), s0011111011111111110 (regulates), s1011111011111111110 (regulates), s0110001111111111110 (regulates), s1110001111111111110 (regulates), s0111111011111111110 (regulates), s1111111011111111110 (regulates), s0100110111111111110 (regulates), s1100110111111111110 (regulates), s0001001111111111110 (regulates), s1001001111111111110 (regulates), s0110110111111111110 (regulates), s1110110111111111110 (regulates), s0101001111111111110 (regulates), s1101001111111111110 (regulates), s0011001111111111110 (regulates), s1011001111111111110 (regulates), s0111001111111111110 (regulates), s1111001111111111110 (regulates), s0101110111111111110 (regulates), s1101110111111111110 (regulates), s0000101111111111110 (regulates), s1000101111111111110 (regulates), s0100101111111111110 (regulates), s1100101111111111110 (regulates), s0111110111111111110 (regulates), s1111110111111111110 (regulates), s0010101111111111110 (regulates), s1010101111111111110 (regulates), s0110101111111111110 (regulates), s1110101111111111110 (regulates), s0001101111111111110 (regulates), s1001101111111111110 (regulates), s0000011111111111110 (regulates), s1000011111111111110 (regulates), s0101101111111111110 (regulates), s1101101111111111110 (regulates), s0100011111111111110 (regulates), s1100011111111111110 (regulates), s0011101111111111110 (regulates), s1011101111111111110 (regulates), s0010011111111111110 (regulates), s1010011111111111110 (regulates), s0111101111111111110 (regulates), s1111101111111111110 (regulates), s0110011111111111110 (regulates), s1110011111111111110 (regulates), s0001011111111111110 (regulates), s1001011111111111110 (regulates), s0101011111111111110 (regulates), s1101011111111111110 (regulates), s0011011111111111110 (regulates), s1011011111111111110 (regulates), s0111011111111111110 (regulates), s1111011111111111110 (regulates), s0000111111111111110 (regulates), s1000111111111111110 (regulates), s0100111111111111110 (regulates), s1100111111111111110 (regulates), s0010111111111111110 (regulates), s1010111111111111110 (regulates), s0110111111111111110 (regulates), s1110111111111111110 (regulates), s0001111111111111110 (regulates), s1001111111111111110 (regulates), s0101111111111111110 (regulates), s1101111111111111110 (regulates), s0011111111111111110 (regulates), s1011111111111111110 (regulates), s0111111111111111110 (regulates), s1111111111111111110 (regulates)
- s1000000011111111110: otherwise 0
   inputs: s0100000001111111110 (regulates), s1100000001111111110 (regulates), s0101000001111111110 (regulates), s1101000001111111110 (regulates), s0100010001111111110 (regulates), s1100010001111111110 (regulates), s0101010001111111110 (regulates), s1101010001111111110 (regulates), s0100000101111111110 (regulates), s1100000101111111110 (regulates), s1100000011111111110 (regulates), s0100000011111111110 (regulates), s0100010101111111110 (regulates), s1100010101111111110 (regulates), s0101010101111111110 (regulates), s1101010101111111110 (regulates), s0100010011111111110 (regulates), s1100010011111111110 (regulates), s0101010011111111110 (regulates), s1101010011111111110 (regulates), s0100000111111111110 (regulates), s1100000111111111110 (regulates), s0100010111111111110 (regulates), s1100010111111111110 (regulates), s0101010111111111110 (regulates), s1101010111111111110 (regulates)
- s1100000011111111110: otherwise 0
   inputs: s0100000000111111110 (regulates), s1100000000111111110 (regulates), s0101000000111111110 (regulates), s1101000000111111110 (regulates), s0100010000111111110 (regulates), s1100010000111111110 (regulates), s0101010000111111110 (regulates), s1101010000111111110 (regulates), s0100000100111111110 (regulates), s1100000100111111110 (regulates), s0100000010111111110 (regulates), s1100000010111111110 (regulates), s0100010100111111110 (regulates), s1100010100111111110 (regulates), s0101010100111111110 (regulates), s1101010100111111110 (regulates), s1100010010111111110 (regulates), s0100010010111111110 (regulates), s0101010010111111110 (regulates), s1101010010111111110 (regulates), s1100000110111111110 (regulates), s0100000110111111110 (regulates), s0100010110111111110 (regulates), s1100010110111111110 (regulates), s0101010110111111110 (regulates), s1101010110111111110 (regulates)
- s0100000011111111110: otherwise 0
   inputs: s0110000000111111110 (regulates), s1110000000111111110 (regulates), s0111000000111111110 (regulates), s1111000000111111110 (regulates), s0110010000111111110 (regulates), s1110010000111111110 (regulates), s0111010000111111110 (regulates), s1111010000111111110 (regulates), s0110000100111111110 (regulates), s1110000100111111110 (regulates), s0110000010111111110 (regulates), s1110000010111111110 (regulates), s0110010100111111110 (regulates), s1110010100111111110 (regulates), s0111010100111111110 (regulates), s1111010100111111110 (regulates), s0110010010111111110 (regulates), s1110010010111111110 (regulates), s0111010010111111110 (regulates), s1111010010111111110 (regulates), s0110000110111111110 (regulates), s1110000110111111110 (regulates), s0110010110111111110 (regulates), s1110010110111111110 (regulates), s0111010110111111110 (regulates), s1111010110111111110 (regulates)
- s0000100011111111110: otherwise 0
   inputs: s0000000001111111110 (regulates), s1010000001111111110 (regulates), s0001000001111111110 (regulates), s1011000001111111110 (regulates), s0000100001111111110 (regulates), s1000100001111111110 (regulates), s1010100001111111110 (regulates), s1001100001111111110 (regulates), s0000010001111111110 (regulates), s1010010001111111110 (regulates), s1011100001111111110 (regulates), s0001010001111111110 (regulates), s1011010001111111110 (regulates), s0000110001111111110 (regulates), s1000110001111111110 (regulates), s1010110001111111110 (regulates), s1001110001111111110 (regulates), s1011110001111111110 (regulates), s0000000011111111110 (regulates), s0010000011111111110 (regulates), s1010000011111111110 (regulates), s1000100011111111110 (regulates), s0010100011111111110 (regulates), s1010100011111111110 (regulates), s0000010011111111110 (regulates), s0010010011111111110 (regulates), s1010010011111111110 (regulates), s0001010011111111110 (regulates), s0011010011111111110 (regulates), s1011010011111111110 (regulates), s0000110011111111110 (regulates), s1000110011111111110 (regulates), s0010110011111111110 (regulates), s1010110011111111110 (regulates), s1001110011111111110 (regulates), s0001110011111111110 (regulates), s0011110011111111110 (regulates), s1011110011111111110 (regulates)
- s1000100011111111110: otherwise 0
   inputs: s1000000001111111110 (regulates), s1001000001111111110 (regulates), s1000010001111111110 (regulates), s1001010001111111110 (regulates), s1000000011111111110 (regulates), s1000010011111111110 (regulates), s1001010011111111110 (regulates)
- s0010100011111111110: otherwise 0
   inputs: s0010000001111111110 (regulates), s0011000001111111110 (regulates), s0010100001111111110 (regulates), s0001100001111111110 (regulates), s0010010001111111110 (regulates), s0011100001111111110 (regulates), s0011010001111111110 (regulates), s0010110001111111110 (regulates), s0001110001111111110 (regulates), s0011110001111111110 (regulates)
- s0000010011111111110: otherwise 0
   inputs: s0100001010111111110 (regulates), s0001001010111111110 (regulates), s0101001010111111110 (regulates), s0000101010111111110 (regulates), s0100101010111111110 (regulates), s0001101010111111110 (regulates), s0100011010111111110 (regulates), s0101101010111111110 (regulates), s0001011010111111110 (regulates), s0101011010111111110 (regulates), s0000111010111111110 (regulates), s0100111010111111110 (regulates), s0001111010111111110 (regulates), s0101111010111111110 (regulates), s0000001011111111110 (regulates), s0100001011111111110 (regulates), s0001001011111111110 (regulates), s0101001011111111110 (regulates), s0000101011111111110 (regulates), s0100101011111111110 (regulates), s0000011011111111110 (regulates), s0001101011111111110 (regulates), s0101101011111111110 (regulates), s0100011011111111110 (regulates), s0001011011111111110 (regulates), s0101011011111111110 (regulates), s0000111011111111110 (regulates), s0100111011111111110 (regulates), s0001111011111111110 (regulates), s0101111011111111110 (regulates)
- s0001100011111111110: otherwise 0
   inputs: s0000100000111111110 (regulates), s1000100000111111110 (regulates), s1010100000111111110 (regulates), s1001100000111111110 (regulates), s1011100000111111110 (regulates), s0000110000111111110 (regulates), s1000110000111111110 (regulates), s1010110000111111110 (regulates), s1001110000111111110 (regulates), s1011110000111111110 (regulates), s0000100100111111110 (regulates), s1000100100111111110 (regulates), s1010100100111111110 (regulates), s0000100010111111110 (regulates), s1000100010111111110 (regulates), s0010100010111111110 (regulates), s1010100010111111110 (regulates), s0000110100111111110 (regulates), s1000110100111111110 (regulates), s1010110100111111110 (regulates), s1001110100111111110 (regulates), s1011110100111111110 (regulates), s0000110010111111110 (regulates), s1000110010111111110 (regulates), s0010110010111111110 (regulates), s1010110010111111110 (regulates), s0001110010111111110 (regulates), s1001110010111111110 (regulates), s0011110010111111110 (regulates), s1011110010111111110 (regulates), s0000100110111111110 (regulates), s1000100110111111110 (regulates), s0000000101111111110 (regulates), s0010100110111111110 (regulates), s1010100110111111110 (regulates), s1010000101111111110 (regulates), s1000100101111111110 (regulates), s0000100101111111110 (regulates), s1010100101111111110 (regulates), s0000110110111111110 (regulates), s1000110110111111110 (regulates), s0000010101111111110 (regulates), s0010110110111111110 (regulates), s1010110110111111110 (regulates), s1010010101111111110 (regulates), s0001110110111111110 (regulates), s1001110110111111110 (regulates), s0001010101111111110 (regulates), s0011110110111111110 (regulates), s1011110110111111110 (regulates), s1011010101111111110 (regulates), s0000110101111111110 (regulates), s1000110101111111110 (regulates), s1010110101111111110 (regulates), s1001110101111111110 (regulates), s1011110101111111110 (regulates), s0000000111111111110 (regulates), s0010000111111111110 (regulates), s1010000111111111110 (regulates), s0000100111111111110 (regulates), s1000100111111111110 (regulates), s0010100111111111110 (regulates), s1010100111111111110 (regulates), s0000010111111111110 (regulates), s0010010111111111110 (regulates), s1010010111111111110 (regulates), s0001010111111111110 (regulates), s0011010111111111110 (regulates), s1011010111111111110 (regulates), s0000110111111111110 (regulates), s1000110111111111110 (regulates), s0010110111111111110 (regulates), s1010110111111111110 (regulates), s0001110111111111110 (regulates), s1001110111111111110 (regulates), s0011110111111111110 (regulates), s1011110111111111110 (regulates)
- s1001100011111111110: otherwise 0
   inputs: s1000000101111111110 (regulates), s1000010101111111110 (regulates), s1001010101111111110 (regulates), s1000000111111111110 (regulates), s1000010111111111110 (regulates), s1001010111111111110 (regulates)
- s1101100011111111110: otherwise 0
   inputs: s0001000000111111110 (regulates), s1001000000111111110 (regulates), s0001010000111111110 (regulates), s1001010000111111110 (regulates), s0001010100111111110 (regulates), s1001010100111111110 (regulates), s0001010010111111110 (regulates), s1001010010111111110 (regulates), s0001010110111111110 (regulates), s1001010110111111110 (regulates)
- s0101100011111111110: otherwise 0
   inputs: s1011000000111111110 (regulates), s1011010000111111110 (regulates), s1011010100111111110 (regulates), s0011010010111111110 (regulates), s1011010010111111110 (regulates), s0011010110111111110 (regulates), s1011010110111111110 (regulates)
- s0011100011111111110: otherwise 0
   inputs: s0010100000111111110 (regulates), s0001100000111111110 (regulates), s0011100000111111110 (regulates), s0010110000111111110 (regulates), s0001110000111111110 (regulates), s0011110000111111110 (regulates), s0010100100111111110 (regulates), s0010110100111111110 (regulates), s0001110100111111110 (regulates), s0011110100111111110 (regulates), s0010000101111111110 (regulates), s0010100101111111110 (regulates), s0010010101111111110 (regulates), s0011010101111111110 (regulates), s0010110101111111110 (regulates), s0001110101111111110 (regulates), s0011110101111111110 (regulates)
- s0111100011111111110: otherwise 0
   inputs: s0011000000111111110 (regulates), s0011010000111111110 (regulates), s0011010100111111110 (regulates)